Pathway figure: A chain shape oncogenic pathway; (b) A tree shape oncogenic pathway
Paper: Learning oncogenic pathways from binary genomic instability data. Pei Wang, et al. Biometrics. ;67(1):164-173. PMC3020238, F1
Candidate Homo sapiens genes, from OCR of the figure and alias matching: H3-7, MMUT, H3P3, BCR, IGKV3D-20

Caption: (a) A chain shape oncogenic pathway; (b) A tree shape oncogenic pathway. Numbers in the yellow boxes are the marginal frequencies of the aberration in the disease population. The numbers on/blow the arrows are the conditional probabilities between mutations along the oncogenic pathway. For example, consider the arrow from Mut A to Mut B in panel (a), the “P = 0.6” above the arrow means: Prob(Mutation B happens | Mutation A happens)= 0.6; while the “P′ = 0.05” below the arrow means: Prob(Mutation B happens | Mutation A does not happen)= 0.05. The remark “P′ = 0.05 for all arrows” in panel (b) suggests: Prob(The right side mutation happens | the left side mutation does not happen)= 0.05.
